MNXR140564: reaction in the MetaNetX namespace

Reaction: 3,6-dihydroxypyridine-2,5-dione + H2O = 5-amino-2,4,5-trioxopentanoate
Mass and charge balanced.
EC numbers: 3.5.99

The same reaction in each source database:
- MetaCyc RXN-15576: 3,6-dihydroxypyridine-2,5-dione + H2O => 5-amino-2,4,5-trioxopentanoate + H+
- ModelSEED rxn46179: H2O + 3,6-dihydroxypyridine-2,5-dione = 5-amino-2,4,5-trioxopentanoate
